Relations of Homo sapiens ATP5PBP5 in Comparative Toxicogenomics Database, through Pathway Commons

ATP5PBP5 is affected by sodium arsenite [PMID 34032870].